Reaction: 15-deoxy-Delta(12,14)-prostaglandin J2 [side 1] = 15-deoxy-Delta(12,14)-prostaglandin J2 [side 2]
Mass and charge balanced. Transport between compartments.
Compounds:
- 15-deoxy-Delta(12,14)-prostaglandin J2 (MNXM33413; chebi:85236), C20H27O3, charge -1, SMILES CCCCC/C=C/C=C1/C(=O)C=C[C@@H]1C/C=C\CCCC(=O)[O-]

The same reaction in each source database:
- BiGG: 15-deoxy-prostaglandin J2 [model boundary] = 15-deoxy-prostaglandin J2 [extracellular]

Names: Exchange of 15-Deoxy-Prostaglandin J2

Source identifiers: BiGG EX_CE4877_e
MetaNetX MNXR156443
